Reaction: NADPH + O2 + 3-Indoleacetonitrile <-> H2O + NADP+ + Hydroxy(1H-indol-3-yl)acetonitrile (SABIO-RK)

Prunus mume: phenylacetaldehyde oxime monooxygenase (EC 1.14.14.44), CYP71AN24 (A0A068Q609). Source: Identification and characterization of CYP79D16 and CYP71AN24 catalyzing the first and second steps in L-phenylalanine- derived cyanogenic glycoside biosynthesis in the Japanese apricot, Prunus mume Sieb. et Zucc (PMID 25015725).
  - O2 + 3-Indoleacetonitrile + NADPH => H2O + NADP+ + Hydroxy(1H-indol-3-yl)acetonitrile